INS (Homo sapiens): relations recorded in Comparative Toxicogenomics Database (part 2 of 4)
This database curates links between chemicals and genes. Its gene-to-gene pairs are inferred by rule, often only because both genes are linked to the same chemical, so the cited papers may not show a direct effect.

INS controls expression of CCDC177 [PMID 28628672]; CCDC192 [PMID 28628672]; CCDC28B [PMID 28628672]; CCDC47 [PMID 28628672]; CCDC59 [PMID 28628672]; CCDC61 [PMID 28628672]; CCDC69 [PMID 28628672]; CCDC71L [PMID 28628672]; CCDC77 [PMID 28628672]; CCDC85A [PMID 28628672]; CCDC88C [PMID 28628672]; CCL13 [PMID 28628672]; CCL2 [PMID 28628672, 32613381]; CCL5 [PMID 32613381]; CCN3 [PMID 28628672]; CCNA2 [PMID 28628672]; CCNB2 [PMID 28628672]; CCNC [PMID 28628672]; CCND1 [PMID 11230179]; CCND2 [PMID 28628672]; CCNI [PMID 28628672]; CCNJ [PMID 28628672]; CCNL2 [PMID 28628672]; CCR7 [PMID 28628672]; CCT4 [PMID 28628672].
INS controls expression of CD163 [PMID 28628672]; CD2BP2 [PMID 28628672]; CD302 [PMID 28628672]; CD36 [PMID 32613381]; CD40 [PMID 28628672]; CD55 [PMID 28628672]; CD59 [PMID 28628672]; CD81 [PMID 28628672]; CD83 [PMID 28628672]; CD9 [PMID 28628672]; CD99 [PMID 28628672]; CDC34 [PMID 28628672]; CDC37L1 [PMID 28628672]; CDC40 [PMID 28628672]; CDC42BPB [PMID 28628672]; CDC42EP2 [PMID 28628672]; CDC42EP4 [PMID 28628672]; CDC42SE1 [PMID 28628672]; CDCA2 [PMID 28628672]; CDCA4 [PMID 28628672]; CDCA5 [PMID 28628672]; CDCA7 [PMID 28628672]; CDCA7L [PMID 28628672]; CDIPT [PMID 28628672]; CDK14 [PMID 28628672].
INS controls expression of CDK4 [PMID 28628672]; CDK5RAP3 [PMID 28628672]; CDK6 [PMID 28628672]; CDK7 [PMID 28628672]; CDK9 [PMID 28628672]; CDKL3 [PMID 28628672]; CDKN1B [PMID 11230179, 28628672]; CDKN1C [PMID 28628672]; CDKN2D [PMID 28628672]; CDO1 [PMID 28628672]; CDON [PMID 28628672]; CDR2 [PMID 28628672]; CDS2 [PMID 28628672]; CDV3 [PMID 28628672]; CEACAM20 [PMID 28628672]; CEBPA [PMID 22298784, 23152186, 25932594, 27003841, 28285642, 28437481 and 4 more]; CEBPB [PMID 28628672, 33836827]; CELA2B [PMID 28628672]; CELF1 [PMID 28628672]; CEMIP [PMID 28628672]; CEMIP2 [PMID 28628672]; CENATAC [PMID 28628672]; CENPA [PMID 28628672]; CENPBD1P [PMID 28628672]; CENPF [PMID 28628672].
INS controls expression of CENPJ [PMID 28628672]; CENPO [PMID 28628672]; CENPT [PMID 28628672]; CENPU [PMID 28628672]; CENPW [PMID 28628672]; CENPX [PMID 28628672]; CEP112 [PMID 28628672]; CEP131 [PMID 28628672]; CEP135 [PMID 28628672]; CEP164 [PMID 28628672]; CEP170B [PMID 28628672]; CEP19 [PMID 28628672]; CEP250 [PMID 28628672]; CEP290 [PMID 28628672]; CEP41 [PMID 28628672]; CEP63 [PMID 28628672]; CETN2 [PMID 28628672]; CETN3 [PMID 28628672]; CFAP410 [PMID 28628672]; CFB [PMID 28628672]; CFD [PMID 28628672]; CFL1 [PMID 28628672]; CFL2 [PMID 28628672]; CFLAR [PMID 28628672]; CH25H [PMID 28628672].
INS controls expression of CHAF1B [PMID 28628672]; CHD1 [PMID 28628672]; CHD2 [PMID 28628672]; CHD4 [PMID 28628672]; CHD8 [PMID 28628672]; CHD9 [PMID 28628672]; CHI3L1 [PMID 28628672]; CHI3L2 [PMID 28628672]; CHIC2 [PMID 28628672]; CHID1 [PMID 28628672]; CHKB [PMID 28628672]; CHMP1A [PMID 28628672]; CHMP4A [PMID 28628672]; CHMP4B [PMID 28628672]; CHRD [PMID 28628672]; CHRDL1 [PMID 28628672]; CHST14 [PMID 28628672]; CHST2 [PMID 28628672]; CIAO3 [PMID 28628672]; CIDEA [PMID 31596606]; CIDEC [PMID 23086663, 28628672]; CIDECP1 [PMID 28628672]; CILP [PMID 28628672]; CINP [PMID 28628672]; CITED4 [PMID 28628672].
INS controls expression of CIZ1 [PMID 28628672]; CKAP4 [PMID 28628672]; CKAP5 [PMID 28628672]; CKB [PMID 28628672]; CKLF [PMID 28628672]; CKMT1A [PMID 28628672]; CKMT2 [PMID 28628672]; CKS1B [PMID 28628672]; CLBA1 [PMID 28628672]; CLCF1 [PMID 28628672]; CLCN1 [PMID 28628672]; CLCN7 [PMID 28628672]; CLDN7 [PMID 28628672]; CLDND2 [PMID 28628672]; CLEC18B [PMID 28628672]; CLEC3B [PMID 28628672]; CLEC4A [PMID 28628672]; CLIC4 [PMID 28628672]; CLIP2 [PMID 28628672]; CLK1 [PMID 28628672]; CLMN [PMID 28628672]; CLMP [PMID 28628672]; CLP1 [PMID 28628672]; CLSTN1 [PMID 28628672]; CLSTN2 [PMID 28628672].
INS controls expression of CMSS1 [PMID 28628672]; CMTM3 [PMID 28628672]; CNBP [PMID 28628672]; CNDP2 [PMID 28628672]; CNN1 [PMID 28628672]; CNN3 [PMID 28628672]; CNOT11 [PMID 28628672]; CNOT4 [PMID 28628672]; CNOT8 [PMID 28628672]; CNPY3 [PMID 28628672]; CNPY4 [PMID 28628672]; CNR1 [PMID 28628672]; COA3 [PMID 28628672]; COA5 [PMID 28628672]; COASY [PMID 28628672]; COL12A1 [PMID 28628672]; COL18A1 [PMID 28628672]; COL1A1 [PMID 26435214, 26739621, 26806094, 29535048]; COL21A1 [PMID 28628672]; COL4A6 [PMID 28628672]; COL6A1 [PMID 28628672]; COL7A1 [PMID 28628672]; COL8A1 [PMID 28628672]; COL8A2 [PMID 28628672]; COLEC11 [PMID 28628672].
INS controls expression of COLGALT2 [PMID 28628672]; COMMD1 [PMID 28628672]; COMMD10 [PMID 28628672]; COMMD2 [PMID 28628672]; COMMD6 [PMID 28628672]; COPG1 [PMID 28628672]; COPS7A [PMID 28628672]; COPS9 [PMID 28628672]; COPZ1 [PMID 28628672]; COPZ2 [PMID 28628672]; COQ8B [PMID 28628672]; CORO1C [PMID 28628672]; CORO2A [PMID 28628672]; CORO2B [PMID 28628672]; CORO6 [PMID 28628672]; COTL1 [PMID 28628672]; COX11 [PMID 28628672]; COX16 [PMID 28628672]; COX20 [PMID 28628672]; COX6B2 [PMID 28628672]; COX7B [PMID 28628672]; CPE [PMID 28628672]; CPEB2 [PMID 28628672]; CPED1 [PMID 28628672]; CPT1A [PMID 28628672, 32613381].
INS controls expression of CPTP [PMID 28628672]; CPZ [PMID 28628672]; CRABP2 [PMID 28628672]; CRADD [PMID 28628672]; CREB3L3 [PMID 23894352]; CREBRF [PMID 28628672]; CRISPLD2 [PMID 28628672]; CRK [PMID 28628672]; CRNDE [PMID 28628672]; CRTC2 [PMID 28628672]; CRY2 [PMID 28628672]; CSAD [PMID 28628672]; CSRP2 [PMID 28628672]; CST5 [PMID 28628672]; CSTA [PMID 28628672]; CSTF1 [PMID 28628672]; CSTF3 [PMID 28628672]; CTBP2 [PMID 28628672]; CTDSPL [PMID 28628672]; CTNNB1 [PMID 28628672]; CTNNBL1 [PMID 28628672]; CTSC [PMID 28628672]; CTSF [PMID 28628672]; CTSH [PMID 28628672]; CTTNBP2NL [PMID 28628672].
INS controls expression of CUL4B [PMID 28628672]; CUL9 [PMID 28628672]; CUTC [PMID 28628672]; CWC25 [PMID 28628672]; CWC27 [PMID 28628672]; CWF19L1 [PMID 28628672]; CXCL12 [PMID 28628672]; CXCL2 [PMID 28628672]; CXCL3 [PMID 28628672]; CXCL5 [PMID 28628672, 32613381]; CXCL8 [PMID 28628672]; CXXC1 [PMID 28628672]; CXXC5 [PMID 28628672]; CYB561 [PMID 28628672]; CYB561A3 [PMID 28628672]; CYB5A [PMID 28628672]; CYB5D2 [PMID 28628672]; CYB5R1 [PMID 28628672]; CYB5R3 [PMID 28628672]; CYCS [PMID 31596606]; CYP1B1 [PMID 28628672]; CYP27A1 [PMID 23894352]; CYP3A4 [PMID 26739624]; CYP4B1 [PMID 28628672]; CYP51A1 [PMID 28628672].
INS controls expression of CYP7A1 [PMID 23894352]; CYP7B1 [PMID 28628672]; CYRIB [PMID 28628672]; CYSTM1 [PMID 28628672]; CYTOR [PMID 28628672]; D2HGDH [PMID 28628672]; DAAM2 [PMID 28628672]; DACT1 [PMID 28628672]; DAD1 [PMID 28628672]; DAGLB [PMID 28628672]; DAP [PMID 28628672]; DBF4B [PMID 28628672]; DCAKD [PMID 28628672]; DCN [PMID 28628672]; DCP1A [PMID 28628672]; DCTD [PMID 28628672]; DCUN1D3 [PMID 28628672]; DCUN1D4 [PMID 28628672]; DCXR [PMID 28628672]; DDA1 [PMID 28628672]; DDIT3 [PMID 28628672]; DDN [PMID 28628672]; DDR1 [PMID 28628672]; DDX11 [PMID 28628672]; DDX17 [PMID 28628672].
INS controls expression of DDX19B [PMID 28628672]; DDX23 [PMID 28628672]; DDX39A [PMID 28628672]; DDX5 [PMID 28628672]; DDX6 [PMID 28628672]; DECR1 [PMID 28628672]; DEF8 [PMID 28628672]; DEFB104B [PMID 28628672]; DEFB4A [PMID 28628672]; DENND10 [PMID 28628672]; DENND1B [PMID 28628672]; DENND2A [PMID 28628672]; DENND3 [PMID 28628672]; DENND4C [PMID 28628672]; DEPDC1 [PMID 28628672]; DEPP1 [PMID 28628672]; DEPTOR [PMID 28628672]; DERL2 [PMID 28628672]; DFFB [PMID 28628672]; DGAT2 [PMID 28628672]; DGCR2 [PMID 28628672]; DGCR6L [PMID 28628672]; DGKA [PMID 28628672]; DHCR24 [PMID 28628672]; DHFR2 [PMID 28628672].
INS controls expression of DHRS3 [PMID 28628672]; DHRS4-AS1 [PMID 28628672]; DHRS7 [PMID 28628672]; DHX37 [PMID 28628672]; DHX38 [PMID 28628672]; DHX58 [PMID 28628672]; DIAPH1 [PMID 28628672]; DIAPH3 [PMID 28628672]; DIDO1 [PMID 28628672]; DIO2 [PMID 28628672]; DIRAS1 [PMID 28628672]; DKK3 [PMID 28628672]; DLC1 [PMID 28628672]; DLG1 [PMID 28628672]; DLG4 [PMID 28628672]; DLGAP4 [PMID 28628672]; DMAP1 [PMID 28628672]; DMKN [PMID 28628672]; DMP1 [PMID 25932594]; DMTF1 [PMID 28628672]; DNAAF11 [PMID 28628672]; DNAAF5 [PMID 28628672]; DNAH1 [PMID 28628672]; DNAH11 [PMID 28628672]; DNAH2 [PMID 28628672].
INS controls expression of DNAJA1 [PMID 28628672]; DNAJA4 [PMID 28628672]; DNAJB1 [PMID 28628672]; DNAJB5 [PMID 28628672]; DNAJB9 [PMID 28628672]; DNAJC14 [PMID 28628672]; DNAJC19 [PMID 28628672]; DNAJC27 [PMID 28628672]; DNAJC4 [PMID 28628672]; DNAL1 [PMID 28628672]; DNAL4 [PMID 28628672]; DNHD1 [PMID 28628672]; DNM1L [PMID 28628672]; DOCK11 [PMID 28628672]; DOCK7 [PMID 28628672]; DOK5 [PMID 28628672]; DOLK [PMID 28628672]; DOLPP1 [PMID 28628672]; DONSON [PMID 28628672]; DPAGT1 [PMID 28628672]; DPM2 [PMID 28628672]; DPP9 [PMID 28628672]; DPT [PMID 28628672]; DPY19L1P1 [PMID 28628672]; DPYSL3 [PMID 28628672].
INS controls expression of DRAM2 [PMID 28628672]; DRAP1 [PMID 28628672]; DRG2 [PMID 28628672]; DSP [PMID 28628672]; DST [PMID 28628672]; DUSP5 [PMID 28628672]; DUSP6 [PMID 28628672]; DUSP9 [PMID 28628672]; DVL2 [PMID 28628672]; DYNC1H1 [PMID 28628672]; DYNC1I2 [PMID 28628672]; DYNLT3 [PMID 28628672]; DYRK2 [PMID 28628672]; DYRK4 [PMID 28628672]; DZIP3 [PMID 28628672]; EAPP [PMID 28628672]; EBF1 [PMID 28628672]; EBF3 [PMID 28628672]; EBLN2 [PMID 28628672]; ECHDC1 [PMID 28628672]; ECM2 [PMID 28628672]; EDA [PMID 28628672]; EDARADD [PMID 28628672]; EDC3 [PMID 28628672]; EDEM1 [PMID 28628672].
INS controls expression of EDEM2 [PMID 28628672]; EDEM3 [PMID 28628672]; EDNRB [PMID 28628672]; EEF1A1 [PMID 28628672]; EEF1A1P22 [PMID 28628672]; EEF1AKMT1 [PMID 28628672]; EEF1B2 [PMID 28628672]; EEF2 [PMID 28628672]; EFEMP1 [PMID 28628672]; EFNB1 [PMID 28628672]; EFS [PMID 28628672]; EFTUD2 [PMID 28628672]; EGFLAM [PMID 28628672]; EHBP1 [PMID 28628672]; EID2 [PMID 28628672]; EID3 [PMID 28628672]; EIF1AD [PMID 28628672]; EIF2B5 [PMID 28628672]; EIF3A [PMID 28628672]; EIF3L [PMID 28628672]; EIF4E [PMID 28628672]; EIF4EBP1; EIF4EBP2 [PMID 28628672]; EIF4ENIF1 [PMID 28628672]; EIF4G1 [PMID 28628672].
INS controls expression of EIF4G2 [PMID 28628672]; EIF4H [PMID 28628672]; EIF5A2 [PMID 28628672]; EIF6 [PMID 28628672]; ELAC1 [PMID 28628672]; ELANE [PMID 28628672]; ELAPOR2 [PMID 28628672]; ELMO2 [PMID 28628672]; ELMOD2 [PMID 28628672]; ELOVL5 [PMID 28628672]; ELOVL6 [PMID 28628672, 32613381]; ELP4 [PMID 28628672]; EMC1 [PMID 28628672]; EMC3-AS1 [PMID 28628672]; EMC9 [PMID 28628672]; EMG1 [PMID 28628672]; EML4 [PMID 28628672]; EMP2 [PMID 28628672]; EMX2 [PMID 28628672]; EMX2OS [PMID 28628672]; EN1 [PMID 28628672]; ENO1 [PMID 28628672]; ENO2 [PMID 28628672]; ENO3 [PMID 28628672]; ENPP1 [PMID 28628672].
INS controls expression of ENPP2 [PMID 28628672]; ENTPD4 [PMID 28628672]; ENTPD6 [PMID 28628672]; ENY2 [PMID 28628672]; EOGT [PMID 28628672]; EP400 [PMID 28628672]; EPB41L1 [PMID 28628672]; EPB41L4B [PMID 28628672]; EPC1 [PMID 28628672]; EPHA4 [PMID 28628672]; EPHB6 [PMID 28628672]; EPHX1 [PMID 28628672]; EPS8 [PMID 28628672]; ERAL1 [PMID 28628672]; ERBB2 [PMID 28628672]; ERCC4 [PMID 28628672]; ERH [PMID 28628672]; ERI3 [PMID 28628672]; ERLIN2 [PMID 28628672]; ERMARD [PMID 28628672]; ERO1A [PMID 28628672]; ERP29 [PMID 28628672]; ESR2 [PMID 33836827]; ESYT1 [PMID 28628672]; ETFA [PMID 28628672].
INS controls expression of ETS2 [PMID 28628672]; ETV5 [PMID 28628672]; EVA1A [PMID 28628672]; EVI2A [PMID 28628672]; EXOC3 [PMID 28628672]; EXOC7 [PMID 28628672]; EXOC8 [PMID 28628672]; EXOSC3 [PMID 28628672]; EXT2 [PMID 28628672]; EYA3 [PMID 28628672]; F11R [PMID 28628672]; F8A1 [PMID 28628672]; FABP4 [PMID 20206132, 23086663, 24848799, 25932594, 26200599, 27003841 and 15 more]; FABP5 [PMID 28628672]; FADS1 [PMID 28628672]; FADS2 [PMID 28628672]; FADS3 [PMID 28628672]; FAH [PMID 28628672]; FAM114A2 [PMID 28628672]; FAM120A [PMID 28628672]; FAM120B [PMID 28628672]; FAM133B [PMID 28628672]; FAM156A [PMID 28628672]; FAM162A [PMID 28628672]; FAM171A1 [PMID 28628672].
INS controls expression of FAM171B [PMID 28628672]; FAM199X [PMID 28628672]; FAM20C [PMID 28628672]; FAM210B [PMID 28628672]; FAM219B [PMID 28628672]; FAM222A [PMID 28628672]; FAM234B [PMID 28628672]; FAM241A [PMID 28628672]; FAM32A [PMID 28628672]; FAM50B [PMID 28628672]; FAM76A [PMID 28628672]; FAM78A [PMID 28628672]; FAM83H [PMID 28628672]; FAM91A1 [PMID 28628672]; FAM98C [PMID 28628672]; FAN1 [PMID 28628672]; FANCI [PMID 28628672]; FAP [PMID 28628672]; FAR2 [PMID 28628672]; FARSA [PMID 28628672]; FASN [PMID 19724016, 24648896, 26200599, 33476690, 33836827]; FASTKD2 [PMID 28628672]; FAT1 [PMID 28628672]; FAXDC2 [PMID 28628672]; FBLN1 [PMID 28628672].
INS controls expression of FBN2 [PMID 28628672]; FBXL14 [PMID 28628672]; FBXL15 [PMID 28628672]; FBXL3 [PMID 28628672]; FBXL7 [PMID 28628672]; FBXO3 [PMID 28628672]; FBXO4 [PMID 28628672]; FBXO41 [PMID 28628672]; FBXO46 [PMID 28628672]; FBXO8 [PMID 28628672]; FBXW5 [PMID 28628672]; FCGBP [PMID 28628672]; FCGRT [PMID 28628672]; FCHO2 [PMID 28628672]; FDPSP2 [PMID 28628672]; FEM1A [PMID 28628672]; FER1L4 [PMID 28628672]; FERMT1 [PMID 28628672]; FES [PMID 28628672]; FGD4 [PMID 28628672]; FGF21; FGF4 [PMID 28628672]; FGFR1 [PMID 28628672]; FGFR3 [PMID 28628672]; FGFRL1 [PMID 28628672].
INS controls expression of FGR [PMID 28628672]; FH [PMID 28628672]; FHIP1B [PMID 28628672]; FHOD1 [PMID 28628672]; FITM2 [PMID 28628672]; FJX1 [PMID 28628672]; FKBP15 [PMID 28628672]; FKBP1A [PMID 28628672]; FKBP1B [PMID 28628672]; FKBP5 [PMID 28628672]; FKBP7 [PMID 28628672]; FKBP9 [PMID 28628672]; FLI1 [PMID 28628672]; FLNB [PMID 28628672]; FLNC [PMID 28628672]; FLOT2 [PMID 28628672]; FLRT2 [PMID 28628672]; FMNL2 [PMID 28628672]; FMO1 [PMID 28628672]; FMO3 [PMID 28628672]; FMO4 [PMID 28628672]; FMOD [PMID 28628672]; FNBP1 [PMID 28628672]; FNBP4 [PMID 28628672]; FNDC3B [PMID 28628672].
INS controls expression of FOSL1 [PMID 28628672]; FOSL2 [PMID 28628672]; FOXF2 [PMID 28628672]; FOXN2 [PMID 28628672]; FOXN3-AS1 [PMID 28628672]; FOXO1 [PMID 28628672]; FOXO3; FOXP1 [PMID 28628672]; FRMD4A [PMID 28628672]; FRMPD4 [PMID 28628672]; FRZB [PMID 28628672]; FST [PMID 28628672]; FSTL1 [PMID 28628672]; FTO [PMID 28628672]; FTSJ3 [PMID 28628672]; FUBP1 [PMID 28628672]; FUT8 [PMID 28628672]; FUT8-AS1 [PMID 28628672]; FUZ [PMID 28628672]; FXN [PMID 28628672]; FXYD5 [PMID 28628672]; FYTTD1 [PMID 28628672]; FZD1 [PMID 28628672]; FZD2 [PMID 28628672]; FZD4 [PMID 28628672].
INS controls expression of FZD5 [PMID 28628672]; FZD7 [PMID 28628672]; FZD9 [PMID 28628672]; G0S2 [PMID 28628672]; G6PC1 [PMID 24204015]; GABARAP [PMID 28628672]; GABRE [PMID 28628672]; GAK [PMID 28628672]; GALNT11 [PMID 28628672]; GALNT12 [PMID 28628672]; GALNT15 [PMID 28628672]; GALNT16 [PMID 28628672]; GAPDH [PMID 28628672]; GART [PMID 28628672]; GAS6 [PMID 28628672]; GBA2 [PMID 28628672]; GBP6 [PMID 28628672]; GCK; GCKR; GCOM1 [PMID 28628672]; GDF15 [PMID 28628672]; GEM [PMID 28628672]; GEMIN5 [PMID 28628672]; GEMIN8 [PMID 28628672]; GET1 [PMID 28628672].
INS controls expression of GFOD1 [PMID 28628672]; GFPT2 [PMID 28628672]; GGA1 [PMID 28628672]; GGACT [PMID 28628672]; GGT7 [PMID 28628672]; GHDC [PMID 28628672]; GHR [PMID 28628672]; GINS2 [PMID 28628672]; GK [PMID 28628672]; GKAP1 [PMID 28628672]; GLIPR1L2 [PMID 28628672]; GLOD4 [PMID 28628672]; GLP2R [PMID 28628672]; GLRXP3 [PMID 28628672]; GLUL [PMID 28628672]; GMPPB [PMID 28628672]; GMPR2 [PMID 28628672]; GNA12 [PMID 28628672]; GNB1L [PMID 28628672]; GNG11 [PMID 28628672]; GNG5 [PMID 28628672]; GNL3L [PMID 28628672]; GNPDA1 [PMID 28628672]; GNPTAB [PMID 28628672]; GOLGA2P2Y [PMID 28628672].
INS controls expression of GOLGA2P5 [PMID 28628672]; GOLGA6L5P [PMID 28628672]; GOLGA6L9 [PMID 28628672]; GOLGA7 [PMID 28628672]; GOLGA8A [PMID 28628672]; GOLGA8EP [PMID 28628672]; GOLGA8IP [PMID 28628672]; GOLIM4 [PMID 28628672]; GOLM1 [PMID 28628672]; GOLPH3L [PMID 28628672]; GORASP1 [PMID 28628672]; GOT1 [PMID 28628672]; GPALPP1 [PMID 28628672]; GPAM [PMID 28628672]; GPAT3 [PMID 28628672]; GPAT4 [PMID 28628672]; GPATCH11 [PMID 28628672]; GPATCH8 [PMID 28628672]; GPBAR1 [PMID 28628672]; GPCPD1 [PMID 28628672]; GPD1 [PMID 28628672]; GPD1L [PMID 28628672]; GPM6B [PMID 28628672]; GPNMB [PMID 28628672]; GPR108 [PMID 28628672].
INS controls expression of GPR135 [PMID 28628672]; GPR155 [PMID 28628672]; GPR32 [PMID 28628672]; GPRC5D [PMID 28628672]; GPX3 [PMID 28628672]; GRAMD2B [PMID 28628672]; GRB14 [PMID 28628672]; GREM1 [PMID 28628672]; GREM2 [PMID 28628672]; GRINA [PMID 28628672]; GRIPAP1 [PMID 28628672]; GRK5 [PMID 28628672]; GSDMD [PMID 34920032]; GSK3A [PMID 28628672]; GSK3B; GSN [PMID 28628672]; GSPT1 [PMID 28628672]; GSR [PMID 28628672]; GSTA2 [PMID 28628672]; GSTM3 [PMID 28628672]; GSTO1 [PMID 28628672]; GTF2A1 [PMID 28628672]; GTF2E1 [PMID 28628672]; GTF2H4 [PMID 28628672]; GTF2IRD2 [PMID 28628672].
INS controls expression of GTSE1 [PMID 28628672]; GUCA2B [PMID 28628672]; GUCD1 [PMID 28628672]; GUSB [PMID 28628672]; GUSBP11 [PMID 28628672]; GUSBP14 [PMID 28628672]; GUSBP2 [PMID 28628672]; GUSBP4 [PMID 28628672]; GXYLT1 [PMID 28628672]; GYG1 [PMID 28628672]; GYG2 [PMID 28628672]; GYS1; H1-0 [PMID 28628672]; H19 [PMID 28628672]; H2AC1 [PMID 28628672]; H2AC20 [PMID 28628672]; H2AZ2 [PMID 28628672]; H2BC5 [PMID 28628672]; H3-3A [PMID 28628672]; H3C4 [PMID 28628672]; H3C7 [PMID 28628672]; H4C11 [PMID 28628672]; H4C12 [PMID 28628672]; H4C15 [PMID 28628672]; H4C2 [PMID 28628672].
INS controls expression of H4C3 [PMID 28628672]; H4C5 [PMID 28628672]; H4C8 [PMID 28628672]; H4C9 [PMID 28628672]; HACD4 [PMID 28628672]; HADH [PMID 28628672]; HAND2 [PMID 28628672]; HARS2 [PMID 28628672]; HAS1 [PMID 28628672]; HAT1 [PMID 28628672]; HAUS4 [PMID 28628672]; HBP1 [PMID 28628672]; HCAR2 [PMID 28628672]; HCFC2 [PMID 28628672]; HDAC10 [PMID 28628672]; HDAC7 [PMID 28628672]; HDAC8 [PMID 28628672]; HDDC3 [PMID 28628672]; HDLBP [PMID 28628672]; HECTD4 [PMID 28628672]; HELQ [PMID 28628672]; HENMT1 [PMID 28628672]; HERC2 [PMID 28628672]; HERC2P2 [PMID 28628672]; HERC4 [PMID 28628672].
INS controls expression of HEXA [PMID 28628672]; HEXB [PMID 28628672]; HFE [PMID 28628672]; HGH1 [PMID 28628672]; HIC1 [PMID 28628672]; HIF1A [PMID 22537771]; HIF3A [PMID 28628672]; HILPDA [PMID 28628672]; HINFP [PMID 28628672]; HIP1R [PMID 28628672]; HIPK1 [PMID 28628672]; HIPK2 [PMID 28628672]; HIRA [PMID 28628672]; HIRIP3 [PMID 28628672]; HIVEP3 [PMID 28628672]; HK2 [PMID 28628672]; HLX [PMID 28628672]; HM13 [PMID 28628672]; HMBOX1 [PMID 28628672]; HMBS [PMID 28628672]; HMGA1 [PMID 28628672]; HMGA2 [PMID 28628672]; HMGB1P1 [PMID 28628672]; HMGB2 [PMID 28628672]; HMGCS1 [PMID 28628672].
INS controls expression of HMGN2 [PMID 28628672]; HMOX1 [PMID 28628672]; HMOX2 [PMID 28628672]; HNMT [PMID 28628672]; HNRNPAB [PMID 28628672]; HNRNPCL1 [PMID 28628672]; HNRNPH1 [PMID 28628672]; HNRNPH3 [PMID 28628672]; HNRNPL [PMID 28628672]; HNRNPR [PMID 28628672]; HNRNPUL2 [PMID 28628672]; HOMEZ [PMID 28628672]; HOOK2 [PMID 28628672]; HOXA7 [PMID 28628672]; HOXB5 [PMID 28628672]; HOXC5 [PMID 28628672]; HOXC9 [PMID 28628672]; HP [PMID 28628672]; HPDL [PMID 28628672]; HPS1 [PMID 28628672]; HPSE [PMID 28628672]; HSD11B1 [PMID 28628672]; HSD17B6 [PMID 28628672]; HSP90AA1 [PMID 28628672]; HSP90AB1 [PMID 28628672].
INS controls expression of HSPA12A [PMID 28628672]; HSPA1A [PMID 28628672]; HSPA1L [PMID 28628672]; HSPA2 [PMID 28628672]; HSPA5; HSPA9 [PMID 28628672]; HSPB6 [PMID 28628672]; HSPB7 [PMID 28628672]; HSPBP1 [PMID 28628672]; HSPD1 [PMID 28628672, 31596606]; HSPD1P5 [PMID 28628672]; HSPD1P6 [PMID 28628672]; HSPE1 [PMID 28628672]; HTATSF1 [PMID 28628672]; HTR2B [PMID 28628672]; HTT [PMID 28628672]; HUWE1 [PMID 28628672]; HYCC1 [PMID 28628672]; HYCC2 [PMID 28628672]; HYLS1 [PMID 28628672]; HYPK [PMID 28628672]; IARS2 [PMID 28628672]; ICA1 [PMID 28628672]; ICAM1 [PMID 28628672]; ICOSLG [PMID 28628672].
INS controls expression of ID1 [PMID 28628672]; ID2 [PMID 28628672]; IDE; IER3 [PMID 28628672]; IFI27 [PMID 28628672]; IFI30 [PMID 28628672]; IFIT2 [PMID 28628672]; IFITM1 [PMID 28628672]; IFITM2 [PMID 28628672]; IFITM3 [PMID 28628672]; IFITM4P [PMID 28628672]; IFT20 [PMID 28628672]; IFT46 [PMID 28628672]; IFT70B [PMID 28628672]; IFT74 [PMID 28628672]; IGF1 [PMID 28628672]; IGF1R [PMID 21664031, 26364587]; IGF2 [PMID 28628672]; IGF2BP1 [PMID 28628672]; IGF2BP3 [PMID 28628672]; IGF2R [PMID 21664031]; IGFBP2 [PMID 28628672]; IGFBP3 [PMID 28628672]; IGFBP5 [PMID 28628672]; IGFBP6 [PMID 28628672].
INS controls expression of IGIP [PMID 28628672]; IGLL3P [PMID 28628672]; IGSF10 [PMID 28628672]; IK [PMID 28628672]; IL10 [PMID 33476690]; IL10RB [PMID 28628672]; IL11RA [PMID 28628672]; IL13RA2 [PMID 28628672]; IL17A [PMID 33476690]; IL17RC [PMID 28628672]; IL18 [PMID 34920032]; IL1B [PMID 28628672, 33476690, 34920032]; IL1R1 [PMID 28628672]; IL1RAP [PMID 28628672]; IL1RL1 [PMID 28628672]; IL6 [PMID 28628672]; ILDR1 [PMID 28628672]; ILF3 [PMID 28628672]; ILK [PMID 28628672]; IMMT [PMID 28628672]; IMPDH1 [PMID 28628672]; INA [PMID 28628672]; INF2 [PMID 28628672]; ING2 [PMID 28628672]; ING5 [PMID 28628672].
INS controls expression of INHBA [PMID 28628672]; INHBB [PMID 28628672]; INHBC [PMID 28628672]; INO80 [PMID 28628672]; INO80C [PMID 28628672]; INPPL1 [PMID 28628672]; INSIG2 [PMID 28628672, 33836827]; INSR [PMID 21664031, 26364587]; INTS3 [PMID 28628672]; INVS [PMID 28628672]; IPO13 [PMID 28628672]; IPO7 [PMID 28628672]; IQCG [PMID 28628672]; IRF1 [PMID 31596606]; IRF4 [PMID 28628672]; IRF5 [PMID 28628672]; IRF9 [PMID 28628672]; IRS1 [PMID 26364587, 33743404]; IRS2 [PMID 26364587]; ISCA1 [PMID 28628672]; ISCU [PMID 28628672]; ISG15 [PMID 28628672, 31596606]; ISLR [PMID 28628672]; ISM1 [PMID 28628672]; IST1 [PMID 28628672].
INS controls expression of ISYNA1 [PMID 28628672]; ITFG1 [PMID 28628672]; ITGA11 [PMID 28628672]; ITGA3 [PMID 28628672]; ITGA5 [PMID 28628672]; ITGA7 [PMID 28628672]; ITGB2 [PMID 28628672]; ITGB5 [PMID 28628672]; ITIH1 [PMID 28628672]; ITIH4 [PMID 28628672]; ITM2A [PMID 28628672]; ITPK1 [PMID 28628672]; ITPKC [PMID 28628672]; ITPR1; ITPR3 [PMID 28628672]; ITPRIP [PMID 28628672]; ITPRIPL2 [PMID 28628672]; IWS1 [PMID 28628672]; JADE1 [PMID 28628672]; JAG1 [PMID 28628672]; JAM3 [PMID 28628672]; JAZF1 [PMID 28628672]; JDP2 [PMID 28628672]; JMJD7-PLA2G4B [PMID 28628672]; JMJD8 [PMID 28628672].
INS controls expression of JUP [PMID 28628672]; KANSL2 [PMID 28628672]; KANSL3 [PMID 28628672]; KAT14 [PMID 28628672]; KAT2A [PMID 28628672]; KATNIP [PMID 28628672]; KAZALD1 [PMID 28628672]; KBTBD11 [PMID 28628672]; KBTBD7 [PMID 28628672]; KCNB1 [PMID 28628672]; KCNJ12 [PMID 28628672]; KCNMA1 [PMID 28628672]; KCTD10 [PMID 28628672]; KCTD17 [PMID 28628672]; KDM1A [PMID 28628672]; KIAA0232 [PMID 28628672]; KIAA0319L [PMID 28628672]; KIAA1143 [PMID 28628672]; KIAA1549L [PMID 28628672]; KIF2C [PMID 28628672]; KIF4A [PMID 28628672]; KIF7 [PMID 28628672]; KIRREL3 [PMID 28628672]; KITLG [PMID 28628672]; KLB [PMID 28628672].
INS controls expression of KLC2 [PMID 28628672]; KLF11 [PMID 28628672]; KLF2 [PMID 28628672]; KLF9 [PMID 28628672]; KLHDC4 [PMID 28628672]; KLHDC9 [PMID 28628672]; KLHL10 [PMID 28628672]; KLHL18 [PMID 28628672]; KLHL22 [PMID 28628672]; KLHL29 [PMID 28628672]; KLHL9 [PMID 28628672]; KLRG1 [PMID 28628672]; KMO [PMID 28628672]; KNL1 [PMID 28628672]; KNOP1 [PMID 28628672]; KPNA5 [PMID 28628672]; KPNA6 [PMID 28628672]; KRBOX5 [PMID 28628672]; KRT18 [PMID 28628672]; KRT18P55 [PMID 28628672]; KRT18P65 [PMID 28628672]; KRT19 [PMID 28628672]; KRT31 [PMID 28628672]; KRT34 [PMID 28628672]; KRTCAP2 [PMID 28628672].
INS controls expression of L3MBTL1 [PMID 28628672]; L3MBTL2 [PMID 28628672]; L3MBTL3 [PMID 28628672]; LACC1 [PMID 28628672]; LAMA1 [PMID 28628672]; LAMA5 [PMID 28628672]; LAMC2 [PMID 28628672]; LAMTOR5 [PMID 28628672]; LARP1 [PMID 28628672]; LARP6 [PMID 28628672]; LARP7 [PMID 28628672]; LASP1 [PMID 28628672]; LAT [PMID 28628672]; LBP [PMID 28628672]; LBR [PMID 28628672]; LDAF1 [PMID 28628672]; LDB1 [PMID 28628672]; LDB2 [PMID 28628672]; LDLRAP1 [PMID 28628672]; LEAP2 [PMID 28628672]; LEMD2 [PMID 28628672]; LEP [PMID 23086663, 26200599, 28628672, 31596606]; LEPROTL1 [PMID 28628672]; LFNG [PMID 28628672]; LGALS12 [PMID 28628672].
INS controls expression of LGALS7 [PMID 28628672]; LGALS7B [PMID 28628672]; LGMN [PMID 28628672]; LGR6 [PMID 28628672]; LHFPL2 [PMID 28628672]; LHFPL3 [PMID 28628672]; LHFPL6 [PMID 28628672]; LHPP [PMID 28628672]; LIAS [PMID 28628672]; LIFR [PMID 28628672]; LIG1 [PMID 28628672]; LIG3 [PMID 28628672]; LIMS1 [PMID 28628672]; LINC00174 [PMID 28628672]; LINC00265 [PMID 28628672]; LINC00312 [PMID 28628672]; LINC00339 [PMID 28628672]; LINC00597 [PMID 28628672]; LINC00965 [PMID 28628672]; LINC01000 [PMID 28628672]; LINC01140 [PMID 28628672]; LINC01554 [PMID 28628672]; LIPC [PMID 28628672]; LITAF [PMID 28628672]; LMAN2 [PMID 28628672].
INS controls expression of LMBR1L [PMID 28628672]; LMNA [PMID 28628672]; LMNB2 [PMID 28628672]; LMO3 [PMID 28628672]; LNPK [PMID 28628672]; LOH12CR2 [PMID 28628672]; LONRF2 [PMID 28628672]; LOXL4 [PMID 28628672]; LPCAT1 [PMID 28628672]; LPCAT2 [PMID 28628672]; LPGAT1 [PMID 28628672]; LPL [PMID 20206132, 23086663, 27003841, 28437481, 28628672, 33836827 and 1 more]; LPXN [PMID 28628672]; LRATD1 [PMID 28628672]; LRIG1 [PMID 28628672]; LRP1 [PMID 28628672]; LRP10 [PMID 28628672]; LRP8 [PMID 28628672]; LRPAP1 [PMID 28628672]; LRPPRC [PMID 28628672]; LRRC1 [PMID 28628672]; LRRC37A2 [PMID 28628672]; LRRC42 [PMID 28628672]; LRRC59 [PMID 28628672]; LRRN3 [PMID 28628672].
INS controls expression of LRSAM1 [PMID 28628672]; LRTOMT [PMID 28628672]; LRWD1 [PMID 28628672]; LSM14A [PMID 28628672]; LSM5 [PMID 28628672]; LTBP1 [PMID 28628672]; LTBP3 [PMID 28628672]; LUC7L [PMID 28628672]; LUM [PMID 28628672]; LY6K [PMID 28628672]; LY96 [PMID 28628672]; LYG1 [PMID 28628672]; LYRM7 [PMID 28628672]; LYSMD1 [PMID 28628672]; LZIC [PMID 28628672]; LZTS2 [PMID 28628672]; MAB21L1 [PMID 28628672]; MACF1 [PMID 28628672]; MACROH2A1 [PMID 28628672]; MADD [PMID 28628672]; MAF1 [PMID 28628672]; MAFF [PMID 28628672]; MAGED2 [PMID 28628672]; MAGEH1 [PMID 28628672]; MAGT1 [PMID 28628672].
INS controls expression of MALAT1 [PMID 28628672]; MALL [PMID 28628672]; MAMDC2 [PMID 28628672]; MAN1A2 [PMID 28628672]; MAN1B1 [PMID 28628672]; MAN2A2 [PMID 28628672]; MAN2B2 [PMID 28628672]; MANBA [PMID 28628672]; MANF [PMID 28628672]; MAOB [PMID 28628672]; MAP1A [PMID 28628672]; MAP1LC3BP1 [PMID 28628672]; MAP1LC3C [PMID 28628672]; MAP2K3 [PMID 28628672]; MAP2K5 [PMID 28628672]; MAP3K10 [PMID 28628672]; MAP3K12 [PMID 28628672]; MAP3K14 [PMID 28628672]; MAP3K20 [PMID 28628672]; MAP3K6 [PMID 28628672]; MAP4 [PMID 28628672]; MAPK1; MAPK13 [PMID 28628672]; MAPK3; MAPK7 [PMID 28628672].
INS controls expression of MAPK8; MAPKAP1 [PMID 28628672]; MAPKAPK2 [PMID 28628672]; MAPKBP1 [PMID 28628672]; MARCHF2 [PMID 28628672]; MARCHF4 [PMID 28628672]; MARCHF5 [PMID 28628672]; MARCHF6 [PMID 28628672]; MARCKS [PMID 28628672]; MARCKSL1 [PMID 28628672]; MAST4 [PMID 28628672]; MASTL [PMID 28628672]; MATN2 [PMID 28628672]; MB [PMID 20699433]; MBD2 [PMID 28628672]; MBOAT7 [PMID 28628672]; MBTPS1 [PMID 28628672]; MCAM [PMID 28628672]; MCEE [PMID 28628672]; MCF2L [PMID 28628672]; MCFD2 [PMID 28628672]; MCM2 [PMID 28628672]; MCMBP [PMID 28628672]; MCOLN1 [PMID 28628672]; MCRS1 [PMID 28628672].